MNXR137330: Acyl-coenzyme A oxidase

Reaction: butanoyl-CoA + O2 = trans-delta2-butaenoyl-CoA + H2O2
Not balanced or not checked.
Compounds:
- butanoyl-CoA (MNXM1104300; chebi:57371), C25H38N7O17P3S, charge -4, SMILES CCCC(=O)SCCNC(=O)CCNC(=O)[C@H](O)C(C)(C)COP(=O)([O-])OP(=O)([O-])OC[C@H]1O[C@@H](N2C=NC3=C2N=CN=C3N)[C@H](O)[C@@H]1OP(=O)([O-])[O-]
- O2 (MNXM735438; chebi:15379), O2, charge 0, SMILES O=O
- trans-delta2-butaenoyl-CoA (MNXM13136; seedM:cpd16848)
- H2O2 (MNXM732620; chebi:16240), H2O2, charge 0, SMILES [H]OO[H]

The same reaction in each source database:
- ModelSEED rxn13069 (Acyl-coenzyme A oxidase; POX1_8): O2 + 2 H+ + Butyryl-CoA = H2O2 + trans-delta2-butaenoyl-CoA
